9,10-dihydro-9,10-dihydroxybenzo(a)pyrene
Rattus norvegicus, Comparative Toxicogenomics Database, MeSH C020738

Interactions in context:
- TNF protein inhibits the reaction [Benzo(a)pyrene results in increased abundance of 9,10-dihydro-9,10-dihydroxybenzo(a)pyrene] (PMID 24025706)
